parin adhesion regulator
Organism: Homo sapiens
Source: HGNC, functional category of intercellular communication
Parent category: intracellular intercellular related

Members (3):
PARVA, PARVB, PARVG